RHEA:22112: beta-(isoxazolin-5-on-2-yl)-L-alanine synthase

Enzyme classification: EC 2.5.1.118, beta-(isoxazolin-5-on-2-yl)-L-alanine synthase
Equation: isoxazolin-5-one + O-acetyl-L-serine = 3-(5-oxoisoxazolin-2-yl)-L-alanine + acetate + H(+)
Left side:
- isoxazolin-5-one: CHEBI:76851; formula C3H3NO2, charge 0; SMILES O=c1cc[nH]o1
- O-acetyl-L-serine [O-acetyl-L-serine zwitterion]: CHEBI:58340; formula C5H9NO4, charge 0; SMILES CC(=O)OC[C@H]([NH3+])C(=O)[O-]
Right side:
- 3-(5-oxoisoxazolin-2-yl)-L-alanine [3-(5-oxoisoxazolin-2-yl)-L-alanine zwitterion]: CHEBI:76855; formula C6H8N2O4, charge 0; SMILES [NH3+][C@@H](Cn1ccc(=O)o1)C(=O)[O-]
- acetate: CHEBI:30089; formula C2H3O2, charge -1; SMILES CC(=O)[O-]
- H(+) [hydron]: CHEBI:15378; formula H, charge 1; SMILES [H+]
Reaction SMILES (left to right): O=C1C=CNO1.CC(=O)OC[C@H]([NH3+])C(=O)[O-]>>[NH3+][C@@H](CN1C=CC(=O)O1)C(=O)[O-].CC(=O)[O-].[H+]
Status: approved, chemically balanced.
Cross-references: MetaCyc RXN-15245; KEGG R10839

Literature: PMID:8889043
